A drug

Properties:
  Formula: NaI
  Exact mass: 153.8959
  Mol weight: 149.89

Efficacy:
  Antineoplastic, Diagnostic aid, Radioactive agent

Diseases:
  Hyperthyroidism
  Thyroid carcinoma

Name of this drug: Sodium iodide I 131 (JP18/USP)
KEGG drug D02259
Also called: Iodotope (TN); Hicon (TN)

Classification:
  Anatomical Therapeutic Chemical (ATC) classification > V VARIOUS > V09 DIAGNOSTIC RADIOPHARMACEUTICALS > V09F THYROID > V09FX Various thyroid diagnostic radiopharmaceuticals > V09FX03 Sodium iodide (131I)
  Anatomical Therapeutic Chemical (ATC) classification > V VARIOUS > V10 THERAPEUTIC RADIOPHARMACEUTICALS > V10X OTHER THERAPEUTIC RADIOPHARMACEUTICALS > V10XA Iodine (131I) compounds > V10XA01 Sodium iodide (131I)
  Therapeutic category of drugs in Japan > 4  Agents affecting cellular function > 43  Radioactive drugs > 430  Radioactive drugs > 4300  Radioactive drugs
  Drugs listed in the Japanese Pharmacopoeia > Chemicals

Comment:
  Therapeutic category: 4300
  ATC code: V09FX03 V10XA01
  Product: D02259<JP/US>

Cross-references:
  CAS: 7790-26-3
  PubChem: 7849318
  NIKKAJI: J1.576.106G
